AK1 (Homo sapiens): relations recorded in Comparative Toxicogenomics Database
Pathway Commons computed the links between genes from records about chemicals. Many just mean that two genes share a chemical or a treatment in the cited papers.

AK1 has its expression controlled by INS [PMID 28628672].
AK1 has its state changed by ERBB2 [PMID 25866362].
AK1 is affected by 1,10-phenanthroline [PMID 19502547]; 14-Deoxy-11,12-didehydroandrographolide [PMID 22101062]; 2-methylcholine [PMID 21179406]; 3-isobutyl-1-methyl-7H-xanthine [PMID 28628672]; 4,4'-sulfonyldiphenol [PMID 28628672]; 5-chloro-7-iodoquinolin-8-ol [PMID 19502547]; Bisphenol B [PMID 34186270]; Cuprizon [PMID 34122009]; Selenium [PMID 19244175]; Vitamin E [PMID 19244175]; aflatoxin B1 [PMID 19770486, 21632981, 21641981]; aristolochic acid A [PMID 33212167]; atrazine [PMID 22378314, 25929836]; benzatropine [PMID 34122009]; benzo[a]pyrene [PMID 19770486, 20106945, 21632981, 22228805]; butanal [PMID 26079696]; cadmium dichloride [PMID 24527689]; cannabidiol [PMID 34122009]; cisplatin [PMID 19561079, 24280081, 27392435]; clozapine [PMID 34122009]; cobalt dichloride [PMID 19502547]; cobalt(2+) sulfate [PMID 19502547]; cocaine [PMID 15009677]; copper(II) sulfate [PMID 19549813]; deltamethrin [PMID 19326768].
AK1 is affected by dexamethasone [PMID 28628672]; diazinon [PMID 22964155]; diuron [PMID 35967413]; indometacin [PMID 28628672]; ivermectin [PMID 32959892]; paracetamol [PMID 11752693, 22230336]; permethrin [PMID 19326768]; sodium arsenite [PMID 34032870]; temozolomide [PMID 31758290]; valproic acid [PMID 19136453, 23179753, 25979313, 27188386].